Reaction: NAD+ + (S)-3-Hydroxybutanoyl-CoA <-> NADH + H+ + Acetoacetyl-CoA (SABIO-RK)

Escherichia coli: 3-hydroxyacyl-CoA dehydrogenase (EC 1.1.1.35), fadB (P21177), fadA (P21151), fadB (P21177). Source: Association of both enoyl coenzyme A hydratase and 3-hydroxyacyl coenzyme A epimerase with an active site in the amino-terminal domain of the multifunctional fatty acid oxidation protein from Escherichia coli (PMID 8454629).
  - H+ + Acetoacetyl-CoA + NADH => (S)-3-Hydroxybutanoyl-CoA + NAD+; rate law Michaelis-Menten; recombinant; pH 7, 25 °C; kcat 382 s^-1, Km(Acetoacetyl-CoA) 6.9e-05 M
  - Acetoacetyl-CoA + H+ + NADH => (S)-3-Hydroxybutanoyl-CoA + NAD+
  - NADH + Acetoacetyl-CoA + H+ => (S)-3-Hydroxybutanoyl-CoA + NAD+
  - H+ + NADH + Acetoacetyl-CoA => NAD+ + (S)-3-Hydroxybutanoyl-CoA; rate law Michaelis-Menten; recombinant; pH 7, 25 °C; Km(NADH) 2e-06 M, kcat 382 s^-1
Homo sapiens: 3-hydroxyacyl-CoA dehydrogenase (EC 1.1.1.35).
  - NADH + H+ + Acetoacetyl-CoA => (S)-3-Hydroxybutanoyl-CoA + NAD+; rate law Michaelis-Menten; recombinant; pH 5; kcat/Km(Acetoacetyl-CoA) 4.5e+06 M^-1 s^-1, Vmax 0.004683 ± 0.0003167 mol s^-1 g^-1, Km(Acetoacetyl-CoA) 3.45e-05 ± 7.7e-06 M, concentration(NADH) 0.0001 M, Kd(NAD+) 0.0001091 ± 8.6e-06 M, Kd(NADH) 3.4e-07 ± 2e-08 M, kcat 155 s^-1
  - H+ + NADH + Acetoacetyl-CoA => NAD+ + (S)-3-Hydroxybutanoyl-CoA; rate law Michaelis-Menten; recombinant; pH 6; Kd(NADH) 4.8e-07 ± 4e-08 M, Km(Acetoacetyl-CoA) 4.5e-05 ± 2.3e-06 M, Vmax 0.007467 ± 0.0001267 mol s^-1 g^-1, concentration(NADH) 0.0001 M, Kd(NAD+) 0.000143 ± 1.38e-05 M, kcat/Km(Acetoacetyl-CoA) 5.5e+06 M^-1 s^-1, kcat 246 s^-1
  - Acetoacetyl-CoA + H+ + NADH => (S)-3-Hydroxybutanoyl-CoA + NAD+; rate law Michaelis-Menten; recombinant; pH 7; concentration(NADH) 0.0001 M, Vmax 0.00765 ± 0.0003167 mol s^-1 g^-1, kcat/Km(Acetoacetyl-CoA) 1.35e+07 M^-1 s^-1, Kd(NADH) 7.3e-07 ± 4e-08 M, kcat 252 s^-1, Km(Acetoacetyl-CoA) 1.87e-05 ± 2.2e-06 M, Kd(NAD+) 8.58e-05 ± 2.11e-05 M
  - Acetoacetyl-CoA + NADH + H+ => NAD+ + (S)-3-Hydroxybutanoyl-CoA; rate law Michaelis-Menten; recombinant; pH 8; Kd(NADH) 9.3e-07 ± 8e-08 M, kcat 113 s^-1, kcat/Km(Acetoacetyl-CoA) 8.2e+06 M^-1 s^-1, Kd(NAD+) 3.42e-05 ± 4.2e-06 M, concentration(NADH) 0.0001 M, Vmax 0.003417 ± 0.00019 mol s^-1 g^-1, Km(Acetoacetyl-CoA) 1.38e-05 ± 1.6e-06 M
  - NADH + Acetoacetyl-CoA + H+ => (S)-3-Hydroxybutanoyl-CoA + NAD+; rate law Michaelis-Menten; recombinant; pH 7, 25 °C; kcat 37 ± 1.6 s^-1, concentration(NADH) 0.0001 M, Km(NADH) 2e-05 ± 2.8e-06 M, concentration(Acetoacetyl-CoA) 3e-05 M
Homo sapiens: 3-hydroxyacyl-CoA dehydrogenase (EC 1.1.1.35), HSD17B10 (Q99714). Source: A human brain L-3-hydroxyacyl-coenzyme A dehydrogenase is identical to an amyloid beta-peptide-binding protein involved in Alzheimer`s disease (PMID 9553139).
  - NADH + H+ + Acetoacetyl-CoA => NAD+ + (S)-3-Hydroxybutanoyl-CoA; tissue fetal brain; rate law Michaelis-Menten; recombinant; pH 7, 25 °C; concentration(NADH) 0.0001 M, Km(Acetoacetyl-CoA) 8.9e-05 ± 5.4e-06 M, kcat 37 ± 1.6 s^-1, concentration(Acetoacetyl-CoA) 3e-05 M
Rattus norvegicus: 3-hydroxy-2-methylbutyryl-CoA dehydrogenase (EC 1.1.1.178).
  - NAD+ + (S)-3-Hydroxybutanoyl-CoA => NADH + H+ + Acetoacetyl-CoA; rate law Michaelis-Menten; pH 9, 25 °C; concentration(NAD+) 0.001 M, Km((S)-3-Hydroxybutanoyl-CoA) 1.9e-05 M, concentration((S)-3-Hydroxybutanoyl-CoA) 4e-06 to 8e-05 M, Vmax 0.0002833 katal g^-1
Rattus norvegicus: 3-hydroxyacyl-CoA dehydrogenase (EC 1.1.1.35).
  - NAD+ + (S)-3-Hydroxybutanoyl-CoA => H+ + NADH + Acetoacetyl-CoA; rate law Michaelis-Menten; pH 10.2, 30 °C; Vmax 0.0045 katal g^-1, concentration(NAD+) 0.001 M, Km((S)-3-Hydroxybutanoyl-CoA) 6.99e-05 M
  - NAD+ + (S)-3-Hydroxybutanoyl-CoA => Acetoacetyl-CoA + NADH + H+; rate law Michaelis-Menten; pH 10.2, 30 °C; Km(NAD+) 5.85e-05 M
  - H+ + NADH + Acetoacetyl-CoA => NAD+ + (S)-3-Hydroxybutanoyl-CoA; rate law Michaelis-Menten; pH 10.2, 30 °C; Km(Acetoacetyl-CoA) 1.69e-05 M, Vmax 0.01367 katal g^-1, concentration(NADH) 0.0001 M
  - NADH + Acetoacetyl-CoA + H+ => (S)-3-Hydroxybutanoyl-CoA + NAD+; rate law Michaelis-Menten; pH 10.2, 30 °C; concentration(unknown compound) 3.2e-05 mg/ml, Km(NADH) 5.4e-06 M, concentration(Acetoacetyl-CoA) 2.5e-05 M
  - NAD+ + (S)-3-Hydroxybutanoyl-CoA => H+ + NADH + Acetoacetyl-CoA; rate law Michaelis-Menten; pH 10.2, 30 °C; Vmax 0.00026 katal g^-1, concentration(NAD+) 0.001 M, Km((S)-3-Hydroxybutanoyl-CoA) 4.22e-05 M
  - NAD+ + (S)-3-Hydroxybutanoyl-CoA => Acetoacetyl-CoA + NADH + H+; rate law Michaelis-Menten; pH 10.2, 30 °C; Km(NAD+) 2.01e-05 M
  - NADH + H+ + Acetoacetyl-CoA => (S)-3-Hydroxybutanoyl-CoA + NAD+; rate law Michaelis-Menten; pH 10.2, 30 °C; Vmax 0.0003917 katal g^-1, concentration(NADH) 0.0001 M, Km(Acetoacetyl-CoA) 3.97e-05 M
  - NADH + Acetoacetyl-CoA + H+ => NAD+ + (S)-3-Hydroxybutanoyl-CoA; rate law Michaelis-Menten; pH 10.2, 30 °C; concentration(Acetoacetyl-CoA) 2.5e-05 M, Km(NADH) 1.1e-06 M